tgfb1a (ZFIN:ZDB-GENE-030618-1)
GO-CAM causal activity model. Organism: Danio rerio.

Annotated activities:
- tgfb1a acts causally upstream of or within posterior lateral line neuromast development [mutant phenotype: PMID 25603803]
- tgfb1a acts causally upstream of or within otolith development [mutant phenotype: PMID 24178295]
- tgfb1a acts causally upstream of or within posterior lateral line neuromast deposition [mutant phenotype: PMID 25603803]
- tgfb1a acts causally upstream of or within posterior lateral line neuromast hair cell development [mutant phenotype: PMID 25603803]
- tgfb1a acts causally upstream of or within posterior lateral line neuromast primordium migration [mutant phenotype: PMID 25603803]
- tgfb1a acts causally upstream of or within hematopoietic stem cell differentiation [genetic interaction: PMID 27499523]